Curated chemical-gene interactions, Comparative Toxicogenomics Database
Organism: Xenopus laevis

Interactions in context:
- the compound inhibits the reaction [[6-fluorotestosterone co-treated with Norgestrel] binds to and results in increased activity of AR.L protein] (PMID 33049310)
- the compound binds to and results in increased activity of ESR1.L protein (PMID 33049310)
- the compound binds to and results in increased activity of ESR2.L protein (PMID 33049310)
- the compound binds to and results in increased activity of THRA.L protein (PMID 33049310)

Compound: iprodione (MeSH C033148)
